Curated chemical-gene interactions, Comparative Toxicogenomics Database
Organism: Homo sapiens

Interactions in context:
- the compound binds to and affects the activity of HTR1A protein (PMID 15482641)

Compound: Quipazine (MeSH D011814)
